A glycan

Properties:
Mass: 627.6
Composition: (GlcNAc)3

Name of this glycan: (GlcNAc)3
KEGG glycan G09327

Cross-references:
CCSD
GlyTouCan: G67095RL
JCGGDB: JCGG-STR014640
